CD70-CD27 ligand receptor in T cell activation (Human)
GO-CAM causal activity model. Organism: Homo sapiens.

Activities in causal order:
1. receptor ligand activity, enabled by CD70 [direct assay: PMID 8387892]
   input: CD27 [PMID 28011863]
   occurs in: plasma membrane (part of B cell) [PMID 28011863]
   part of: CD27 signaling pathway (part of T cell activation) [PMID 28011863]
   directly positively regulates (+) step 2 (CD27 transmembrane signaling receptor activity) [direct assay: PMID 8387892]
2. transmembrane signaling receptor activity, enabled by CD27 [direct assay: PMID 28011863]
   input: TRAF2 [PMID 38354704]
   occurs in: plasma membrane (part of T cell) [PMID 28011863]
   part of: CD27 signaling pathway (part of T cell activation) [PMID 28011863]
   directly positively regulates (+) step 3 (TRAF2 protein-macromolecule adaptor activity) [direct assay: PMID 28011863]
3. protein-macromolecule adaptor activity, enabled by TRAF2 [direct assay: PMID 38354704]
   input: PTPN6 [PMID 38354704]
   occurs in: cytoplasm (part of T cell) [PMID 15383523]
   part of: CD27 signaling pathway (part of T cell activation) [PMID 38354704]
   directly positively regulates (+) step 4 (PTPN6 protein tyrosine phosphatase activity) [direct assay: PMID 38354704]
4. protein tyrosine phosphatase activity, enabled by PTPN6 [direct assay: PMID 29925997]
   input: LCK [PMID 38354704]
   occurs in: cytoplasm [PMID 9065461]
   part of: CD27 signaling pathway (part of T cell activation) [PMID 38354704]
   directly negatively regulates (-) step 5 (LCK non-membrane spanning protein tyrosine kinase activity) [direct assay: PMID 29925997]
5. non-membrane spanning protein tyrosine kinase activity, enabled by LCK [direct assay: PMID 16339550]
   occurs in: plasma membrane [PMID 12218089]
   part of: CD27 signaling pathway (part of T cell activation) [PMID 38354704]

Gene products: CD27, CD70, LCK, PTPN6, TRAF2